caffeine degradation II

Organisms with evidence: Camellia sinensis, Coffea abeokutae, Coffea liberica, Coffea liberica
Source: PlantCyc 17.0

Reactions in order:
1. caffeine => 1,3,7-trimethylurate (RXN-11548)
   no enzyme is linked to this step in the database
2. 1,3,7-trimethylurate + a methylated methyl acceptor => 1,3,7,9-tetramethylurate + a demethylated methyl acceptor (RXN-11549)
   no enzyme is linked to this step in the database
3. 1,3,7,9-tetramethylurate => O(2),1,7,9-tetramethylurate (RXN-11550)
   no enzyme is linked to this step in the database
4. O(2),1,7,9-tetramethylurate + a demethylated methyl acceptor => O(2),1,9-trimethylurate + a methylated methyl acceptor (RXN-11551)
   no enzyme is linked to this step in the database

Identifier: PWY-6553
Pathway class: Caffeine Degradation
Expected taxonomic range: Camellia; Coffea
References: PMID 18068204, 12009315

Summary:
General Background Caffeine is found in several plant species including coffea, tea and cacao. The contents of caffeine vary greatly from cultivar to cultivar, tissue to tissue, and from different developmental stages. One mechanism that plants use to control caffeine level is by balancing between caffeine biosynthesis and degradation. The main caffeine degradation pathway has been proposed to proceed via theophylline and 3-methylxanthine involving three sequential de-methylation steps (caffeine degradation I (main, plants)), and caffeine is eventually degraded to CO2 and NH3. In addition, minor species-specific degradation pathways have also been proposed. All the proposed pathways were based on radio-tracer studies (reviewed in [PMID 18068204, 14977550]). No enzyme activity has been detected or characterized to date. About This Pathway In several tea and coffea species, caffeine is degraded to liberine (O(2),1,9-trimethylurate), a pathway involves an initial oxidation reaction followed by several methyltransfer reactions.
